# S1a-S3x:*-S3x:C1b-C1x; S1a-S3x:*-S3x:C1b-C1x
KEGG reaction class RC00013 (atom-type changes at the reaction centre, the different atoms and the matched atoms)

[Substrate-product pairs]
- Thioredoxin / Thioredoxin disulfide
- Asparagusate / 3-Sulfanyl-2-(sulfanylmethyl)propanoate
- Protein dithiol / Protein disulfide

[Reactions]
- Thioredoxin + NADP+ <=> Thioredoxin disulfide + NADPH + H+ (R02016)
- dUTP + Thioredoxin disulfide + H2O <=> UTP + Thioredoxin (R02023)
- Asparagusate + NADH + H+ <=> 3-Sulfanyl-2-(sulfanylmethyl)propanoate + NAD+ (R03761)
- Protein dithiol + NAD+ <=> Protein disulfide + NADH + H+ (R03913)
- Protein dithiol + NADP+ <=> Protein disulfide + NADPH + H+ (R03914)
- Protein dithiol + Glutathione disulfide <=> Protein disulfide + 2 Glutathione (R03915)
- Thioredoxin + ROOH <=> Thioredoxin disulfide + H2O + ROH (R12570)
- Thioredoxin + Coenzyme F420 <=> Thioredoxin disulfide + Reduced coenzyme F420 (R13529)

[Orthologs]
- thioredoxin reductase (NADPH) [EC:1.8.1.9] (K00384)
- ribonucleotide reductase, class II [EC:1.17.4.2] (K00524)
- ribonucleoside-triphosphate reductase (thioredoxin) [EC:1.17.4.2] (K00527)
- protein-disulfide reductase (glutathione) [EC:1.8.4.2] (K05360)
